Organism: Francisella philomiragia subsp. philomiragia (strain ATCC 25017 / CCUG 19701 / FSC 153 / O#319-036)

Sub-pathway: CTP from UDP
Step 2 of 2: CTP synthase, gene pyrG (Fphi_0550), UniProt B0U0L7, EC 6.3.4.2
  UTP + L-glutamine + ATP + H2O = CTP + L-glutamate + ADP + phosphate + 2 H(+) [RHEA:26426]
  L-glutamine + H2O = L-glutamate + NH4(+) [RHEA:15889]
  UTP + NH4(+) + ATP = CTP + ADP + phosphate + 2 H(+) [RHEA:16597]
  Regulation: Allosterically activated by GTP, when glutamine is the substrate; GTP has no effect on the reaction when ammonia is the substrate. The allosteric effector GTP functions by stabilizing the protein conformation that binds the tetrahedral intermediate(s) formed during glutamine hydrolysis. Inhibited by the product CTP, via allosteric rather than competitive inhibition.
  Evidence for the pathway: by sequence model

Pathway: CTP biosynthesis via de novo pathway (pyrimidine metabolism) in Francisella philomiragia subsp. philomiragia (strain ATCC 25017 / CCUG 19701 / FSC 153 / O#319-036).
